Reaction catalysed:
- 5-hexenoyl-[ACP] + 2 reduced [2Fe-2S]-[ferredoxin] + O2 + 2 H(+) = 5-hexynoyl-[ACP] + 2 oxidized [2Fe-2S]-[ferredoxin] + 2 H2O
Rhea reactions: 5-hexenoyl-[ACP] + 2 reduced [2Fe-2S]-[ferredoxin] + O2 + 2 H(+) = 5-hexynoyl-[ACP] + 2 oxidized [2Fe-2S]-[ferredoxin] + 2 H2O (RHEA:46568); hexanoyl-[ACP] + 2 reduced [2Fe-2S]-[ferredoxin] + O2 + 2 H(+) = 5-hexenoyl-[ACP] + 2 oxidized [2Fe-2S]-[ferredoxin] + 2 H2O (RHEA:46572)
Cofactors recorded on its proteins: Fe(2+) (1)

Swiss-Prot proteins (1 in 1 organisms):
- Moorena producens (strain JHB): jamB (Q6E7K8)

This is EC 1.14.19.40, hex-5-enoyl-[acyl-carrier protein] acetylenase.
Class: Oxidoreductases (EC 1.-.-.-) > Acting on paired donors, with incorporation or reduction of molecular oxygen. The oxygen incorporated need not be derived from O2 (EC 1.14.-.-) > With oxidation of a pair of donors resulting in the reduction of molecular oxygen to two molecules of water (EC 1.14.19.-)
Comments:
- The enzyme, characterized from the marine cyanobacterium Moorea producens, is involved in production of the ion channel blocker jamaicamide A.
- It is specific for hexanoate or hex-5-enoate loaded onto a dedicated acyl-carrier protein (JamC), which is encoded by a gene in the same operon.
